Regulon: flhC regulon
Species: Escherichia coli str. K-12 substr. MG1655
Database: Abasy Atlas
Regulator gene: b1891, DNA-binding transcriptional dual regulator FlhC

Activated targets (1):
- FlhDC: strong evidence
